Transporters (part 1 of 4)
KEGG BRITE hierarchy ko02000

## ABC transporters, eukaryotic type
ABCA (ABC1) subfamily
  ABCA1, 2, 3, 4, 7, 12, 13 subgroups
    K05641 ABCA1; ATP-binding cassette, subfamily A (ABC1), member 1
    K05642 ABCA2; ATP-binding cassette, subfamily A (ABC1), member 2
    K05643 ABCA3; ATP-binding cassette, subfamily A (ABC1), member 3
    K05644 ABCA4; ATP-binding cassette, subfamily A (ABC1), member 4
    K05645 ABCA7; ATP-binding cassette, subfamily A (ABC1), member 7
    K05646 ABCA12; ATP-binding cassette, subfamily A (ABC1), member 12
    K05647 ABCA13; ATP binding cassette, subfamily A (ABC1), member 13
  ABCA5, 6, 8, 9, 10 subgroups
    K05648 ABCA5; ATP-binding cassette, subfamily A (ABC1), member 5
    K05649 ABCA6; ATP-binding cassette, subfamily A (ABC1), member 6
    K05650 ABCA8; ATP-binding cassette, subfamily A (ABC1), member 8
    K05651 ABCA9; ATP-binding cassette, subfamily A (ABC1), member 9
    K05652 ABCA10; ATP-binding cassette, subfamily A (ABC1), member 10
ABCB (MDR/TAP) subfamily
  ABCB2, 3, 8, 9, 10 subgroups
    K05653 ABCB2, TAP1; ATP-binding cassette, subfamily B (MDR/TAP), member 2 [EC:7.4.2.14]
    K05654 ABCB3, TAP2; ATP-binding cassette, subfamily B (MDR/TAP), member 3 [EC:7.4.2.14]
    K05655 ABCB8; ATP-binding cassette, subfamily B (MDR/TAP), member 8
    K05656 ABCB9, TAPL; ATP-binding cassette, subfamily B (MDR/TAP), member 9
    K05657 ABCB10; ATP-binding cassette, subfamily B (MDR/TAP), member 10
    K19762 HAF1; ATP-binding cassette, subfamily B, HAIF transporter
  ABCB1, 4, 5 subgroups
    K05658 ABCB1, CD243; ATP-binding cassette, subfamily B (MDR/TAP), member 1 [EC:7.6.2.2]
    K05659 ABCB4; ATP-binding cassette, subfamily B (MDR/TAP), member 4 [EC:7.6.2.2]
    K05660 ABCB5; ATP-binding cassette, subfamily B (MDR/TAP), member 5
  ABCB6, 7 subgroups
    K05661 ABCB6; ATP-binding cassette, subfamily B (MDR/TAP), member 6
    K05662 ABCB7, ATM; ATP-binding cassette, subfamily B (MDR/TAP), member 7
    K23329 HMT1, ACLQ; ATP-binding cassette, subfamily B, vacuolar membrane transporter HMT1/ACLQ
  ABCB11 subgroup
    K05664 ABCB11; ATP-binding cassette, subfamily B (MDR/TAP), member 11
  ABCB-BAC subgroup
    K14698 irtA, ybtP; ATP-binding cassette, subfamily B, bacterial IrtA/YbtP [EC:7.-.-.-]
    K14699 irtB, ybtQ; ATP-binding cassette, subfamily B, bacterial IrtB/YbtQ [EC:7.-.-.-]
    K11085 msbA; ATP-binding cassette, subfamily B, bacterial MsbA [EC:7.5.2.6]
    K24708 K24708; ATP-binding cassette, subfamily B, putative efflux pump [EC:7.6.2.-]
    K18889 mdlA, smdA; ATP-binding cassette, subfamily B, multidrug efflux pump
    K18890 mdlB, smdB; ATP-binding cassette, subfamily B, multidrug efflux pump
    K18894 K18894; ATP-binding cassette, subfamily B, multidrug efflux pump
    K18895 iroC; ATP-binding cassette, subfamily B, salmochelin/enterobactin exporter
    K24846 pglK; ATP-binding cassette, subfamily B, bacterial PglK [EC:7.5.2.-]
    K24819 ndvA; ATP-binding cassette, subfamily B, beta-glucan exporter [EC:7.5.2.3]
    K11004 hlyB, cyaB; ATP-binding cassette, subfamily B, bacterial HlyB/CyaB
    K12530 rtxB, fitA; ATP-binding cassette, subfamily B, bacterial RtxB
    K12531 rtxE, fitC; ATP-binding cassette, subfamily B, bacterial RtxE
    K20386 cylB; ATP-binding cassette, subfamily B, bacterial CylB
    K20485 nisT, spaT; ATP-binding cassette, subfamily B, bacterial NisT/SpaT
    K13409 cvaB, mchF, raxB; ATP-binding cassette, subfamily B, bacterial CvaB/MchF/RaxB
    K18104 abcA, bmrA; ATP-binding cassette, subfamily B, bacterial AbcA/BmrA [EC:7.6.2.2]
    K24910 ramA, amfB; ATP-binding cassette, subfamily B, bacterial RamA/AmfB
    K24911 ramB, amfA; ATP-binding cassette, subfamily B, bacterial RamB/AmfA
    K18891 patA, rscA, lmrC, satA; ATP-binding cassette, subfamily B, multidrug efflux pump
    K18892 patB, rscB, lmrC, satB; ATP-binding cassette, subfamily B, multidrug efflux pump
    K18887 efrA, efrE; ATP-binding cassette, subfamily B, multidrug efflux pump
    K18888 efrB, efrF; ATP-binding cassette, subfamily B, multidrug efflux pump
    K24821 atm1, pexA; ATP-binding cassette, subfamily B, heavy metal transporter
    K18216 steA, tetA46; ATP-binding cassette, subfamily B, tetracycline resistant protein
    K18217 steB, tetB46; ATP-binding cassette, subfamily B, tetracycline resistant protein
    K18893 vcaM; ATP-binding cassette, subfamily B, multidrug efflux pump
    K24820 K24820; ATP-binding cassette, subfamily B, fatty acid transporter
    K06147 ABCB-BAC; ATP-binding cassette, subfamily B, bacterial
ABCC (CFTR/MRP) subfamily
  ABCC1, 2, 3, 4, 5, 6, 10, 11, 12, 13 subgroups
    K05665 ABCC1; ATP-binding cassette, subfamily C (CFTR/MRP), member 1 [EC:7.6.2.3]
    K05666 ABCC2; ATP-binding cassette, subfamily C (CFTR/MRP), member 2
    K05667 ABCC3; ATP-binding cassette, subfamily C (CFTR/MRP), member 3
    K05673 ABCC4; ATP-binding cassette, subfamily C (CFTR/MRP), member 4
    K05668 ABCC5; ATP-binding cassette, subfamily C (CFTR/MRP), member 5
    K05669 ABCC6; ATP-binding cassette, subfamily C (CFTR/MRP), member 6
    K05674 ABCC10; ATP-binding cassette, subfamily C (CFTR/MRP), member 10
    K05671 ABCC11; ATP-binding cassette, subfamily C (CFTR/MRP), member 11
    K05672 ABCC12; ATP-binding cassette, subfamily C (CFTR/MRP), member 12
    K05670 ABCC13; ATP-binding cassette, subfamily C (CFTR/MRP), member 13
  ABCC7 subgroup
    K05031 CFTR, ABCC7; cystic fibrosis transmembrane conductance regulator [EC:5.6.1.6]
  ABCC8, 9 subgroups
    K05032 ABCC8, SUR1; ATP-binding cassette subfamily C (CFTR/MRP) member 8
    K05033 ABCC9, SUR2; ATP-binding cassette subfamily C (CFTR/MRP) member 9
  ABCC-BAC subgroup
    K12541 lapB; ATP-binding cassette, subfamily C, bacterial LapB
    K12536 hasD, prtD, aprD, rsaD, prsD, eexD; ATP-binding cassette, subfamily C, type I secretion system permease/ATPase
    K12292 comA; ATP-binding cassette, subfamily C, bacterial, competence factor transporting protein [EC:3.4.22.-]
    K20344 blpA, lagD; ATP-binding cassette, subfamily C, bacteriocin exporter
    K16012 cydC; ATP-binding cassette, subfamily C, bacterial CydC
    K16013 cydD; ATP-binding cassette, subfamily C, bacterial CydD
    K16014 cydCD; ATP-binding cassette, subfamily C, bacterial CydCD
    K06148 ABCC-BAC; ATP-binding cassette, subfamily C, bacterial
ABCD (ALD) subfamily
  ABCD1 subgroup
    K05675 ABCD1, ALD; ATP-binding cassette, subfamily D (ALD), member 1 [EC:7.6.2.4]
  ABCD2 subgroup
    K05676 ABCD2, ALDL1; ATP-binding cassette, subfamily D (ALD), member 2 [EC:7.6.2.4]
  ABCD3 subgroup
    K05677 ABCD3, PMP70; ATP-binding cassette, subfamily D (ALD), member 3 [EC:7.6.2.4]
  ABCD4 subgroup
    K05678 ABCD4, PXMP1L; ATP-binding cassette, subfamily D (ALD), member 4 [EC:7.6.2.8]
  Others
    K25819 ABCD1, PXA1; ATP-binding cassette, subfamily D (ALD), peroxisomal ABC transporter [EC:7.6.2.4]
    K15628 PXA; ATP-binding cassette, subfamily D (ALD), peroxisomal long-chain fatty acid import protein [EC:7.6.2.4]
ABCG (White) subfamily
  ABCG1, 4 subgroups
    K05679 ABCG1; ATP-binding cassette, subfamily G (WHITE), member 1
    K05680 ABCG4; ATP-binding cassette, subfamily G (WHITE), member 4
  ABCG2, 3 subgroups
    K05681 ABCG2, CD338; ATP-binding cassette, subfamily G (WHITE), member 2
    K05682 ABCG3, Mxr2, Abcp2; ATP-binding cassette, subfamily G (WHITE), member 3
    K21396 WHT; ATP-binding cassette, subfamily G (WHITE), eye pigment precursor transporter
    K08711 PDR, CDR1; ATP-binding cassette, subfamily G (WHITE), member 2, PDR
    K08712 SNQ2; ATP-binding cassette, subfamily G (WHITE), member 2, SNQ2
  ABCG5, 8 subgroups
    K05683 ABCG5; ATP-binding cassette, subfamily G (WHITE), member 5 (sterolin 1)
    K05684 ABCG8; ATP-binding cassette, subfamily G (WHITE), member 8 (sterolin 2)
Other subfamilies
  Macrolide exporter
    K18230 tylC, oleB, carA, srmB; macrolide transport system ATP-binding/permease protein
    K18231 msr, vmlR; macrolide transport system ATP-binding/permease protein
    K19349 vga; pleuromutilin/lincosamide/streptogramin A transport system ATP-binding/permease protein
    K19350 lsa; lincosamide and streptogramin A transport system ATP-binding/permease protein
    K05685 macB; macrolide transport system ATP-binding/permease protein [EC:7.6.2.-]
  Other ABC transporters
    K25167 ABCH1; ATP-binding cassette, subfamily H
    K06161 syrD; putative syringomycin transport system ATP-binding/permease protein
    K06160 pvdE; putative pyoverdin transport system ATP-binding/permease protein
    K06159 yojI; multidrug/microcin transport system ATP-binding/permease protein
    K02471 bacA, bclA; vitamin B12/bleomycin/antimicrobial peptide transport system ATP-binding/permease protein
    K15738 uup; ABC transport system ATP-binding/permease protein
    K21397 K21397; ABC transport system ATP-binding/permease protein
    K02021 ABC.MR; putative ABC transport system ATP-binding protein

## ABC transporters, prokaryotic type
Mineral and organic ion transporters
  Sulfate/thiosulfate transporter
    K02048 cysP; sulfate/thiosulfate transport system substrate-binding protein
    K23163 sbp; sulfate/thiosulfate transport system substrate-binding protein
    K02046 cysU; sulfate/thiosulfate transport system permease protein
    K02047 cysW; sulfate/thiosulfate transport system permease protein
    K02045 cysA; sulfate/thiosulfate transport system ATP-binding protein [EC:7.3.2.3]
  Molybdate transporter
    K02020 modA; molybdate transport system substrate-binding protein
    K02018 modB; molybdate transport system permease protein
    K02017 modC; molybdate transport system ATP-binding protein [EC:7.3.2.5]
    K05776 modF; molybdate transport system ATP-binding protein
  Molybdate/tungstate transporter
    K15495 wtpA; molybdate/tungstate transport system substrate-binding protein
    K15496 wtpB; molybdate/tungstate transport system permease protein
    K15497 wtpC; molybdate/tungstate transport system ATP-binding protein [EC:7.3.2.5 7.3.2.6]
  Tungstate transporter
    K05772 tupA, vupA; tungstate transport system substrate-binding protein
    K05773 tupB, vupB; tungstate transport system permease protein
    K06857 tupC, vupC; tungstate transport system ATP-binding protein [EC:7.3.2.6]
  Nitrate/nitrite transporter
    K15576 nrtA, nasF, cynA; nitrate/nitrite transport system substrate-binding protein
    K15577 nrtB, nasE, cynB; nitrate/nitrite transport system permease protein
    K15578 nrtC, nasD; nitrate/nitrite transport system ATP-binding protein [EC:7.3.2.4]
    K15579 nrtD, cynD; nitrate/nitrite transport system ATP-binding protein
  Bicarbonate transporter
    K11950 cmpA; bicarbonate transport system substrate-binding protein
    K11951 cmpB; bicarbonate transport system permease protein
    K11952 cmpC; bicarbonate transport system ATP-binding protein [EC:7.3.2.-]
    K11953 cmpD; bicarbonate transport system ATP-binding protein [EC:7.3.2.-]
  Taurine transporter
    K15551 tauA; taurine transport system substrate-binding protein
    K15552 tauC; taurine transport system permease protein
    K10831 tauB; taurine transport system ATP-binding protein [EC:7.6.2.7]
  Sulfonate transporter
    K15553 ssuA; sulfonate transport system substrate-binding protein
    K15554 ssuC; sulfonate transport system permease protein
    K15555 ssuB; sulfonate transport system ATP-binding protein [EC:7.6.2.14]
  Phthalate transporter
    K15556 ophF; phthalate transport system substrate-binding protein
    K15557 ophG; phthalate transport system permease protein
    K15558 ophH; phthalate transport system ATP-binding protein
  Iron(III) transporter
    K02012 afuA, fbpA; iron(III) transport system substrate-binding protein
    K02011 afuB, fbpB; iron(III) transport system permease protein
    K02010 afuC, fbpC; iron(III) transport system ATP-binding protein [EC:7.2.2.7]
  Thiamine transporter
    K02064 thiB, tbpA; thiamine transport system substrate-binding protein
    K02063 thiP; thiamine transport system permease protein
    K02062 thiQ; thiamine transport system ATP-binding protein [EC:7.6.2.15]
  Spermidine/putrescine transporter
    K11069 potD; spermidine/putrescine transport system substrate-binding protein
    K11070 potC; spermidine/putrescine transport system permease protein
    K11071 potB; spermidine/putrescine transport system permease protein
    K11072 potA; spermidine/putrescine transport system ATP-binding protein [EC:7.6.2.11]
  Putrescine transporter
    K11073 potF, spuD, spuE; putrescine transport system substrate-binding protein
    K11074 potI, spuH; putrescine transport system permease protein
    K11075 potH, spuG; putrescine transport system permease protein
    K11076 potG, spuF; putrescine transport system ATP-binding protein [EC:7.6.2.16]
  Putative spermidine/putrescine transporter
    K02055 ABC.SP.S; putative spermidine/putrescine transport system substrate-binding protein
    K02053 ABC.SP.P; putative spermidine/putrescine transport system permease protein
    K02054 ABC.SP.P1; putative spermidine/putrescine transport system permease protein
    K02052 ABC.SP.A; putative spermidine/putrescine transport system ATP-binding protein
  Mannopine transporter
    K11077 attC; mannopine transport system substrate-binding protein
    K11078 attB; mannopine transport system permease protein
    K11079 attA2; mannopine transport system permease protein
    K11080 attA1; mannopine transport system ATP-binding protein
  2-Aminoethylphosphonate transporter
    K11081 phnS; 2-aminoethylphosphonate transport system substrate-binding protein
    K11082 phnV; 2-aminoethylphosphonate transport system permease protein
    K11083 phnU; 2-aminoethylphosphonate transport system permease protein
    K11084 phnT; 2-aminoethylphosphonate transport system ATP-binding protein
  Glycine betaine/proline transporter
    K02002 proX; glycine betaine/proline transport system substrate-binding protein
    K02001 proW; glycine betaine/proline transport system permease protein
    K02000 proV; glycine betaine/proline transport system ATP-binding protein [EC:7.6.2.9]
  Osmoprotectant transporter
    K05845 opuC; osmoprotectant transport system substrate-binding protein
    K05846 opuBD; osmoprotectant transport system permease protein
    K05847 opuA; osmoprotectant transport system ATP-binding protein [EC:7.6.2.9]
  Riboflavin transporter
    K24985 ribY; putative riboflavin transport system substrate-binding protein
    K24986 ribX; putative riboflavin transport system permease protein
  Putative hydroxymethylpyrimidine transporter
    K15598 thiY; putative hydroxymethylpyrimidine transport system substrate-binding protein
    K15599 thiX; putative hydroxymethylpyrimidine transport system permease protein
    K15600 thiZ; putative hydroxymethylpyrimidine transport system ATP-binding protein
  Putative thiamine transporter
    K24987 thiY; putative thiamine transport system substrate-binding protein
    K24988 thiX; putative thiamine transport system permease protein
    K24989 thiZ; putative thiamine transport system ATP-binding protein
  Putative thiamine transporter
    K05777 ynjB; putative thiamine transport system substrate-binding protein
    K05778 ynjC; putative thiamine transport system permease protein
    K05779 ynjD; putative thiamine transport system ATP-binding protein
  NitT/TauT family transporter
    K02051 ABC.SN.S; NitT/TauT family transport system substrate-binding protein
    K02050 ABC.SN.P; NitT/TauT family transport system permease protein
    K02049 ABC.SN.A; NitT/TauT family transport system ATP-binding protein
Saccharide, polyol, and lipid transporters
  Maltose/maltodextrin transporter
    K10108 malE; maltose/maltodextrin transport system substrate-binding protein
    K10109 malF; maltose/maltodextrin transport system permease protein
    K10110 malG; maltose/maltodextrin transport system permease protein
    K10111 malK, mtlK, thuK; multiple sugar transport system ATP-binding protein [EC:7.5.2.-]
    K10112 msmX, msmK, malK, sugC, ggtA, msiK; multiple sugar transport system ATP-binding protein [EC:7.5.2.-]
  Maltose transporter
    K25086 musE; maltose transport system substrate-binding protein
    K25087 musF; maltose transport system permease protein
    K25088 musG; maltose transport system permease protein
    K10112 msmX, msmK, malK, sugC, ggtA, msiK; multiple sugar transport system ATP-binding protein [EC:7.5.2.-]
  Arabinogalactan oligomer/maltooligosaccharide transport system
    K15770 cycB, ganO, mdxE; arabinogalactan oligomer / maltooligosaccharide transport system substrate-binding protein
    K15771 ganP, mdxF; arabinogalactan oligomer / maltooligosaccharide transport system permease protein
    K15772 ganQ, mdxG; arabinogalactan oligomer / maltooligosaccharide transport system permease protein
    K10111 malK, mtlK, thuK; multiple sugar transport system ATP-binding protein [EC:7.5.2.-]
    K10112 msmX, msmK, malK, sugC, ggtA, msiK; multiple sugar transport system ATP-binding protein [EC:7.5.2.-]
  Raffinose/stachyose/melibiose transporter
    K10117 msmE; raffinose/stachyose/melibiose transport system substrate-binding protein
    K10118 msmF; raffinose/stachyose/melibiose transport system permease protein
    K10119 msmG; raffinose/stachyose/melibiose transport system permease protein
    K10112 msmX, msmK, malK, sugC, ggtA, msiK; multiple sugar transport system ATP-binding protein [EC:7.5.2.-]
  Alpha-glucoside transporter
    K10232 aglE, ggtB; alpha-glucoside transport system substrate-binding protein
    K10233 aglF, ggtC; alpha-glucoside transport system permease protein
    K10234 aglG, ggtD; alpha-glucoside transport system permease protein
    K10235 aglK; alpha-glucoside transport system ATP-binding protein
    K10112 msmX, msmK, malK, sugC, ggtA, msiK; multiple sugar transport system ATP-binding protein [EC:7.5.2.-]
  Glucose/arabinose transporter
    K10196 glcS, araS; glucose/arabinose transport system substrate-binding protein
    K10197 glcT, araT; glucose/arabinose transport system permease protein
    K10198 glcU, araU; glucose/arabinose transport system permease protein
    K10199 glcV, araV; glucose/arabinose transport system ATP-binding protein
  Glucose/mannose transporter
    K17315 gtsA, glcE; glucose/mannose transport system substrate-binding protein
    K17316 gtsB, glcF; glucose/mannose transport system permease protein
    K17317 gtsC, glcG; glucose/mannose transport system permease protein
    K10112 msmX, msmK, malK, sugC, ggtA, msiK; multiple sugar transport system ATP-binding protein [EC:7.5.2.-]
  Trehalose/maltose transporter
    K10236 thuE, lpqY; trehalose/maltose transport system substrate-binding protein
    K10237 thuF, sugA; trehalose/maltose transport system permease protein
    K10238 thuG, sugB; trehalose/maltose transport system permease protein
    K10111 malK, mtlK, thuK; multiple sugar transport system ATP-binding protein [EC:7.5.2.-]
    K10112 msmX, msmK, malK, sugC, ggtA, msiK; multiple sugar transport system ATP-binding protein [EC:7.5.2.-]
  Trehalose transporter
    K17311 treS; trehalose transport system substrate-binding protein
    K17312 treT; trehalose transport system permease protein
    K17313 treU; trehalose transport system permease protein
    K17314 treV; trehalose transport system ATP-binding protein
  N-Acetylglucosamine transporter
    K10200 ngcE; N-acetylglucosamine transport system substrate-binding protein
    K10201 ngcF; N-acetylglucosamine transport system permease protein
    K10202 ngcG; N-acetylglucosamine transport system permease protein
  Cellobiose transporter
    K10240 cebE; cellobiose transport system substrate-binding protein
    K10241 cebF; cellobiose transport system permease protein
    K10242 cebG; cellobiose transport system permease protein
    K10112 msmX, msmK, malK, sugC, ggtA, msiK; multiple sugar transport system ATP-binding protein [EC:7.5.2.-]
  N,N'-Diacetylchitobiose transporter
    K17329 dasA; N,N'-diacetylchitobiose transport system substrate-binding protein
    K17330 dasB; N,N'-diacetylchitobiose transport system permease protein
    K17331 dasC; N,N'-diacetylchitobiose transport system permease protein
    K10112 msmX, msmK, malK, sugC, ggtA, msiK; multiple sugar transport system ATP-binding protein [EC:7.5.2.-]
  Putative chitobiose transporter
    K17244 chiE; putative chitobiose transport system substrate-binding protein
    K17245 chiF; putative chitobiose transport system permease protein
    K17246 chiG; putative chitobiose transport system permease protein
  L-Arabinose transporter
    K10537 araF; L-arabinose transport system substrate-binding protein
    K10538 araH; L-arabinose transport system permease protein
    K10539 araG; L-arabinose transport system ATP-binding protein [EC:7.5.2.12]
  Lactose/L-arabinose transporter
    K10188 lacE, araN; lactose/L-arabinose transport system substrate-binding protein
    K10189 lacF, araP; lactose/L-arabinose transport system permease protein
    K10190 lacG, araQ; lactose/L-arabinose transport system permease protein
    K10191 lacK; lactose/L-arabinose transport system ATP-binding protein
  L-Arabinose/D-xylose transporter
    K25045 xacG; L-arabinose/D-xylose transport system substrate-binding protein
    K25046 xacH; L-arabinose/D-xylose transport system permease protein
    K25047 xacI; L-arabinose/D-xylose transport system permease protein
    K10112 msmX, msmK, malK, sugC, ggtA, msiK; multiple sugar transport system ATP-binding protein [EC:7.5.2.-]
  Oligogalacturonide transporter
    K10192 togB; oligogalacturonide transport system substrate-binding protein
    K10193 togM; oligogalacturonide transport system permease protein
    K10194 togN; oligogalacturonide transport system permease protein
    K10195 togA; oligogalacturonide transport system ATP-binding protein
  Alpha-1,4-digalacturonate transporter
    K17241 aguE; alpha-1,4-digalacturonate transport system substrate-binding protein
    K17242 aguF; alpha-1,4-digalacturonate transport system permease protein
    K17243 aguG; alpha-1,4-digalacturonate transport system permease protein
  Putative aldouronate transporter
    K17318 lplA; putative aldouronate transport system substrate-binding protein
    K17319 lplB; putative aldouronate transport system permease protein
    K17320 lplC; putative aldouronate transport system permease protein
  Alpha-galactoside transporter
    K25096 agpA; alpha-galactoside transport system substrate-binding protein
    K25097 agpB; alpha-galactoside transport system permease protein
    K25098 agpC; alpha-galactoside transport system permease protein
    K25099 agpD; alpha-galactoside transport system ATP-binding protein
  Methyl-galactoside transporter
    K10540 mglB; methyl-galactoside transport system substrate-binding protein
    K10541 mglC; methyl-galactoside transport system permease protein
    K10542 mglA; methyl-galactoside transport system ATP-binding protein [EC:7.5.2.11]
  D-Galactose transporter
    K24709 K24709; D-galactose transport system substrate-binding protein
    K24710 K24710; D-galactose transport system permease protein
    K24711 K24711; D-galactose transport system permease protein
    K24712 K24712; D-galactose transport system ATP-binding protein [EC:7.5.2.11]
  D-Xylose transporter
    K10543 xylF; D-xylose transport system substrate-binding protein
    K10544 xylH; D-xylose transport system permease protein
    K10545 xylG; D-xylose transport system ATP-binding protein [EC:7.5.2.10]
  Xylobiose transporter
    K17326 bxlE; xylobiose transport system substrate-binding protein
    K17327 bxlF; xylobiose transport system permease protein
    K17328 bxlG; xylobiose transport system permease protein
  Fucose transporter
    K25067 fcsSBP; fucose transport system substrate-binding protein
    K25068 K25068; fucose transport system permease protein
    K25069 K25069; fucose transport system permease protein
  Sugar transporter
    K23545 yphF; sugar transport system substrate-binding protein
    K23546 yphD; sugar transport system permease protein
    K23547 yphE; sugar transport system ATP-binding protein
  Multiple sugar transporter
    K10546 chvE; putative multiple sugar transport system substrate-binding protein
    K10547 gguB; putative multiple sugar transport system permease protein
    K10548 gguA; putative multiple sugar transport system ATP-binding protein [EC:7.5.2.-]
  D-Allose transporter
    K10549 alsB; D-allose transport system substrate-binding protein
    K10550 alsC; D-allose transport system permease protein
    K10551 alsA; D-allose transport system ATP-binding protein [EC:7.5.2.8]
  Fructose transporter
    K10552 frcB; fructose transport system substrate-binding protein
    K10553 frcC; fructose transport system permease protein
    K10554 frcA; fructose transport system ATP-binding protein
  Rhamnose transporter
    K10559 rhaS; rhamnose transport system substrate-binding protein
    K10560 rhaP; rhamnose transport system permease protein
    K10561 rhaQ; rhamnose transport system permease protein
    K10562 rhaT; rhamnose transport system ATP-binding protein [EC:7.5.2.-]
  Ribose transporter
    K10439 rbsB; ribose transport system substrate-binding protein
    K10440 rbsC; ribose transport system permease protein
    K10441 rbsA; ribose transport system ATP-binding protein [EC:7.5.2.7]
  Galactofuranose transporter
    K23508 ytfQ; galactofuranose transport system substrate-binding protein
    K23509 ytfT, yjfF; galactofuranose transport system permease protein
    K10820 ytfR; galactofuranose transport system ATP-binding protein [EC:7.5.2.9]
  Erythritol transporter
    K17202 eryG; erythritol transport system substrate-binding protein
    K17203 eryF; erythritol transport system permease protein
    K17204 eryE; erythritol transport system ATP-binding protein
  Putative xylitol transporter
    K17205 xltC; putative xylitol transport system substrate-binding protein
    K17206 xltB; putative xylitol transport system permease protein
    K17207 xltA; putative xylitol transport system ATP-binding protein
  Inositol transporter
    K17208 ibpA; inositol transport system substrate-binding protein
    K17209 iatP; inositol transport system permease protein
    K17210 iatA; inositol transport system ATP-binding protein
  Inositol transporter
    K17213 K17213; inositol transport system substrate-binding protein
    K17214 K17214; inositol transport system permease protein
    K17215 K17215; inositol transport system ATP-binding protein
  Inositol-phosphate transporter
    K17237 inoE; inositol-phosphate transport system substrate-binding protein
    K17238 inoF; inositol-phosphate transport system permease protein
    K17239 inoG; inositol-phosphate transport system permease protein
    K17240 inoK; inositol-phosphate transport system ATP-binding protein
  Fructooligosaccharide transporter
    K10120 msmE; fructooligosaccharide transport system substrate-binding protein
    K10121 msmF; fructooligosaccharide transport system permease protein
    K10122 msmG; fructooligosaccharide transport system permease protein
    K10112 msmX, msmK, malK, sugC, ggtA, msiK; multiple sugar transport system ATP-binding protein [EC:7.5.2.-]
  Fructooligosaccharide transporter
    K25670 fusA; fructooligosaccharide transport system substrate-binding protein
    K25671 fusC; fructooligosaccharide transport system permease protein
    K25672 fusB; fructooligosaccharide transport system permease protein
    K10112 msmX, msmK, malK, sugC, ggtA, msiK; multiple sugar transport system ATP-binding protein [EC:7.5.2.-]
  Glycerol transporter
    K17321 glpV; glycerol transport system substrate-binding protein
    K17322 glpP; glycerol transport system permease protein
    K17323 glpQ; glycerol transport system permease protein
    K17324 glpS; glycerol transport system ATP-binding protein
    K17325 glpT; glycerol transport system ATP-binding protein
  Putative sn-Glycerol 3-phosphate transporter
    K05813 ugpB; sn-glycerol 3-phosphate transport system substrate-binding protein
    K05814 ugpA; sn-glycerol 3-phosphate transport system permease protein
    K05815 ugpE; sn-glycerol 3-phosphate transport system permease protein
    K05816 ugpC; sn-glycerol 3-phosphate transport system ATP-binding protein [EC:7.6.2.10]
  Putative sorbitol/mannitol transporter
    K10227 smoE, mtlE, mscE; polyol transport system substrate-binding protein
    K10228 smoF, mtlF, mscF; polyol transport system permease protein
    K10229 smoG, mtlG, mscG; polyol transport system permease protein
    K10111 malK, mtlK, thuK; multiple sugar transport system ATP-binding protein [EC:7.5.2.-]
    K10112 msmX, msmK, malK, sugC, ggtA, msiK; multiple sugar transport system ATP-binding protein [EC:7.5.2.-]
  Arabinooligosaccharide transporter
    K17234 araN; arabinooligosaccharide transport system substrate-binding protein
    K17235 araP; arabinooligosaccharide transport system permease protein
    K17236 araQ; arabinooligosaccharide transport system permease protein
    K10112 msmX, msmK, malK, sugC, ggtA, msiK; multiple sugar transport system ATP-binding protein [EC:7.5.2.-]
  Arabinooligosaccharide transporter
    K25062 abnE; arabinooligosaccharide transport system substrate-binding protein
    K25063 abnF; arabinooligosaccharide transport system permease protein
    K25064 abnJ; arabinooligosaccharide transport system permease protein
  Polygalacturonan/rhamnogalacturonan transporter
    K25673 ytcQ; polygalacturonan/rhamnogalacturonan transport system substrate-binding protein
    K25674 yteP; polygalacturonan/rhamnogalacturonan transport system permease protein
    K25675 ytcP; polygalacturonan/rhamnogalacturonan transport system permease protein
    K10112 msmX, msmK, malK, sugC, ggtA, msiK; multiple sugar transport system ATP-binding protein [EC:7.5.2.-]
  Pectin-derived oligosaccharide transporter
    K25676 yesO; pectin-derived oligosaccharide transport system substrate-binding protein
    K25677 yesP; pectin-derived oligosaccharide transport system permease protein
    K25678 yesQ; pectin-derived oligosaccharide transport system permease protein
    K10112 msmX, msmK, malK, sugC, ggtA, msiK; multiple sugar transport system ATP-binding protein [EC:7.5.2.-]
  General nucleoside transporter
    K07335 bmpA, bmpB, tmpC; basic membrane protein A and related proteins
    K23535 nupB; general nucleoside transport system permease protein
    K23536 nupC; general nucleoside transport system permease protein
    K23537 nupA; general nucleoside transport system ATP-binding protein
  Riboflavin transporter
    K23510 rfuA; riboflavin transport system substrate-binding protein
    K23511 rfuC; riboflavin transport system permease protein
    K23512 rfuD; riboflavin transport system permease protein
    K23513 rfuB; riboflavin transport system ATP-binding protein
  UDP-glucose/iron transporter
    K02069 STAR2, fetB; UDP-glucose/iron transport system permease protein
    K02068 STAR1, fetA; UDP-glucose/iron transport system ATP-binding protein
  AI-2 transporter
    K10555 lsrB; AI-2 transport system substrate-binding protein
    K10556 lsrC; AI-2 transport system permease protein
    K10557 lsrD; AI-2 transport system permease protein
    K10558 lsrA, ego; AI-2 transport system ATP-binding protein
  gamma-Hexachlorocyclohexane transporter
    K02067 mlaD, linM; phospholipid/cholesterol/gamma-HCH transport system substrate-binding protein
    K02066 mlaE, linK; phospholipid/cholesterol/gamma-HCH transport system permease protein
    K02065 mlaF, linL, mkl; phospholipid/cholesterol/gamma-HCH transport system ATP-binding protein
    K18480 linN; cholesterol transport system auxiliary component
  Phospholipid transporter
    K07323 mlaC; phospholipid transport system substrate-binding protein
    K02067 mlaD, linM; phospholipid/cholesterol/gamma-HCH transport system substrate-binding protein
    K02066 mlaE, linK; phospholipid/cholesterol/gamma-HCH transport system permease protein
    K02065 mlaF, linL, mkl; phospholipid/cholesterol/gamma-HCH transport system ATP-binding protein
    K07122 mlaB; phospholipid transport system transporter-binding protein
  Mce system transporter
    K02067 mlaD, linM; phospholipid/cholesterol/gamma-HCH transport system substrate-binding protein
    K02066 mlaE, linK; phospholipid/cholesterol/gamma-HCH transport system permease protein
    K02065 mlaF, linL, mkl; phospholipid/cholesterol/gamma-HCH transport system ATP-binding protein
    K18481 mas; Mce-associated membrane protein
  Putative multiple sugar transporter
    K02027 ABC.MS.S; multiple sugar transport system substrate-binding protein
    K02025 ABC.MS.P; multiple sugar transport system permease protein
    K02026 ABC.MS.P1; multiple sugar transport system permease protein
    K10111 malK, mtlK, thuK; multiple sugar transport system ATP-binding protein [EC:7.5.2.-]
    K10112 msmX, msmK, malK, sugC, ggtA, msiK; multiple sugar transport system ATP-binding protein [EC:7.5.2.-]
  Putative simple sugar transporter
    K02058 ABC.SS.S; simple sugar transport system substrate-binding protein
    K02057 ABC.SS.P; simple sugar transport system permease protein
    K02056 ABC.SS.A; simple sugar transport system ATP-binding protein [EC:7.5.2.-]
Phosphate and amino acid transporters
  Phosphate transporter
    K02040 pstS; phosphate transport system substrate-binding protein
    K02037 pstC; phosphate transport system permease protein
    K02038 pstA; phosphate transport system permease protein
    K02036 pstB; phosphate transport system ATP-binding protein [EC:7.3.2.1]
  Phosphonate transporter
    K02044 phnD; phosphonate transport system substrate-binding protein
    K02042 phnE; phosphonate transport system permease protein
    K02041 phnC; phosphonate transport system ATP-binding protein [EC:7.3.2.2]
  Lysine/arginine/ornithine transporter
    K10013 argT; lysine/arginine/ornithine transport system substrate-binding protein
    K10015 hisM; histidine transport system permease protein
    K10016 hisQ; histidine transport system permease protein
    K10017 hisP; histidine transport system ATP-binding protein [EC:7.4.2.1]
  Histidine transporter
    K10014 hisJ; histidine transport system substrate-binding protein
    K10015 hisM; histidine transport system permease protein
    K10016 hisQ; histidine transport system permease protein
    K10017 hisP; histidine transport system ATP-binding protein [EC:7.4.2.1]
  Glutamine transporter
    K10036 glnH; glutamine transport system substrate-binding protein
    K10037 glnP; glutamine transport system permease protein
    K10038 glnQ; glutamine transport system ATP-binding protein [EC:7.4.2.1]
  Arginine transporter
    K09996 artJ; arginine transport system substrate-binding protein
    K09997 artI; arginine transport system substrate-binding protein
    K09998 artM; arginine transport system permease protein
    K09999 artQ; arginine transport system permease protein
    K10000 artP; arginine transport system ATP-binding protein [EC:7.4.2.1]
  Glutamate/aspartate transporter
    K10001 gltI, aatJ; glutamate/aspartate transport system substrate-binding protein
    K10002 gltK, aatM; glutamate/aspartate transport system permease protein
    K10003 gltJ, aatQ; glutamate/aspartate transport system permease protein
    K10004 gltL, aatP; glutamate/aspartate transport system ATP-binding protein [EC:7.4.2.1]
  Aspartate/glutamate/glutamine transporter
    K10039 peb1A, glnH; aspartate/glutamate/glutamine transport system substrate-binding protein
    K10040 peb1B, glnP, glnM; aspartate/glutamate/glutamine transport system permease protein
    K10041 peb1C, glnQ; aspartate/glutamate/glutamine transport system ATP-binding protein [EC:7.4.2.1]
  Octopine/nopaline transporter
    K10018 occT, nocT; octopine/nopaline transport system substrate-binding protein
    K10019 occM, nocM; octopine/nopaline transport system permease protein
    K10020 occQ, nocQ; octopine/nopaline transport system permease protein
    K10021 occP, nocP; octopine/nopaline transport system ATP-binding protein [EC:7.4.2.1]
  General L-amino acid transporter
    K09969 aapJ, bztA; general L-amino acid transport system substrate-binding protein
    K09970 aapQ, bztB; general L-amino acid transport system permease protein
    K09971 aapM, bztC; general L-amino acid transport system permease protein
    K09972 aapP, bztD; general L-amino acid transport system ATP-binding protein [EC:7.4.2.1]
  Glutamate transporter
    K10005 gluB; glutamate transport system substrate-binding protein
    K10006 gluC; glutamate transport system permease protein
    K10007 gluD; glutamate transport system permease protein
    K10008 gluA; glutamate transport system ATP-binding protein [EC:7.4.2.1]
  Cystine transporter
    K02424 tcyA, tcyJ, fliY; L-cystine transport system substrate-binding protein
    K10009 tcyB, tcyL; L-cystine transport system permease protein
    K10010 tcyC, tcyN; L-cystine transport system ATP-binding protein [EC:7.4.2.1]
  L-Cystine transporter
    K16956 tcyJ; L-cystine transport system substrate-binding protein
    K16957 tcyK; L-cystine transport system substrate-binding protein
    K16958 tcyL; L-cystine transport system permease protein
    K16959 tcyM; L-cystine transport system permease protein
    K16960 tcyN; L-cystine transport system ATP-binding protein [EC:7.4.2.1]
  Arginine/ornithine transporter
    K10022 aotJ; arginine/ornithine transport system substrate-binding protein
    K10023 aotM; arginine/ornithine transport system permease protein
    K10024 aotQ; arginine/ornithine transport system permease protein
    K10025 aotP; arginine/ornithine transport system ATP-binding protein [EC:7.4.2.1]
  Arginine/lysine/histidine/glutamine transporter
    K17062 bgtB; arginine/lysine/histidine/glutamine transport system substrate-binding and permease protein
    K17063 bgtA; arginine/lysine/histidine/glutamine transport system ATP-binding protein [EC:7.4.2.1]
  Arginine/lysine/histidine transporter
    K23059 artP, artI; arginine/lysine/histidine transporter system substrate-binding protein
    K17077 artQ; arginine/lysine/histidine transport system permease protein
    K23060 artR, artM; arginine/lysine/histidine transport system ATP-binding protein [EC:7.4.2.1]
  Hydroxyproline transporter
    K23061 lhpP; hydroxyproline transporter system substrate-binding protein
    K23062 lhpM; hydroxyproline transport system permease protein
    K23063 lhpN; hydroxyproline transport system permease protein
    K23064 lhpO; hydroxyproline transport system ATP-binding protein [EC:7.4.2.1]
  Branched-chain amino acid transporter
    K01999 livK; branched-chain amino acid transport system substrate-binding protein
    K01997 livH; branched-chain amino acid transport system permease protein
    K01998 livM; branched-chain amino acid transport system permease protein
    K01995 livG; branched-chain amino acid transport system ATP-binding protein
    K01996 livF; branched-chain amino acid transport system ATP-binding protein
  Neutral amino acid transporter
    K11954 natB; neutral amino acid transport system substrate-binding protein
    K11955 natC; neutral amino acid transport system permease protein
    K11956 natD; neutral amino acid transport system permease protein
    K11957 natA; neutral amino acid transport system ATP-binding protein
    K11958 natE; neutral amino acid transport system ATP-binding protein
  D-Methionine transporter
    K02073 metQ; D-methionine transport system substrate-binding protein
    K02072 metI; D-methionine transport system permease protein
    K02071 metN; D-methionine transport system ATP-binding protein
  Urea transporter
    K11959 urtA; urea transport system substrate-binding protein
    K11960 urtB; urea transport system permease protein
    K11961 urtC; urea transport system permease protein
    K11962 urtD; urea transport system ATP-binding protein
    K11963 urtE; urea transport system ATP-binding protein
  Putative tryptophan/tyrosine transporter
    K01989 K01989; putative tryptophan/tyrosine transport system substrate-binding protein
    K05832 K05832; putative tryptophan/tyrosine transport system permease protein
    K05833 K05833; putative tryptophan/tyrosine transport system ATP-binding protein
  Putative lysine transporter
    K17073 lysX1; putative lysine transport system substrate-binding protein
    K17074 lysX2; putative lysine transport system permease protein
    K17076 lysY; putative lysine transport system ATP-binding protein
  Putative lysine/arginine/ornithine/histidine/octopine transporter
    K23055 K23055; putative lysine/arginine/ornithine/histidine/octopine transport system substrate-binding protein
    K23056 K23056; putative lysine/arginine/ornithine/histidine/octopine transport system permease protein
    K23057 K23057; putative lysine/arginine/ornithine/histidine/octopine transport system permease protein
    K23058 K23058; putative lysine/arginine/ornithine/histidine/octopine transport system ATP-binding protein [EC:7.4.2.1]
  Putative S-methylcysteine transporter
    K16961 yxeM; putative S-methylcysteine transport system substrate-binding protein
    K16962 yxeN; putative S-methylcysteine transport system permease protein
    K16963 yxeO; putative S-methylcysteine transport system ATP-binding protein
  Putative polar amino acid transporter
    K02030 ABC.PA.S; polar amino acid transport system substrate-binding protein
    K02029 ABC.PA.P; polar amino acid transport system permease protein
    K02028 ABC.PA.A; polar amino acid transport system ATP-binding protein [EC:7.4.2.1]
Peptide and nickel transporters
  Oligopeptide transporter
    K15580 oppA, mppA; oligopeptide transport system substrate-binding protein
    K15581 oppB; oligopeptide transport system permease protein
    K15582 oppC; oligopeptide transport system permease protein
    K15583 oppD; oligopeptide transport system ATP-binding protein
    K10823 oppF; oligopeptide transport system ATP-binding protein
  Dipeptide transporter
    K12368 dppA; dipeptide transport system substrate-binding protein
    K12369 dppB; dipeptide transport system permease protein
    K12370 dppC; dipeptide transport system permease protein
    K12371 dppD; dipeptide transport system ATP-binding protein
    K12372 dppF; dipeptide transport system ATP-binding protein
  Dipeptide transporter
    K16199 dppE; dipeptide transport system substrate-binding protein
    K16200 dppB1; dipeptide transport system permease protein
    K16201 dppC; dipeptide transport system permease protein
    K16202 dppD; dipeptide transport system ATP-binding protein
  Cationic peptide transporter
    K19226 sapA; cationic peptide transport system substrate-binding protein
    K19227 sapB; cationic peptide transport system permease protein
    K19228 sapC; cationic peptide transport system permease protein
    K19229 sapD; cationic peptide transport system ATP-binding protein
    K19230 sapF; cationic peptide transport system ATP-binding protein
  Nickel transporter
    K15584 nikA, cntA; nickel transport system substrate-binding protein
    K15585 nikB, cntB; nickel transport system permease protein
    K15586 nikC, cntC; nickel transport system permease protein
    K15587 nikD, cntD; nickel transport system ATP-binding protein [EC:7.2.2.11]
    K10824 nikE, cntF; nickel transport system ATP-binding protein [EC:7.2.2.11]
  Nickel transporter
    K25103 nikZ; nickel transport system substrate-binding protein
    K25104 nikY; nickel transport system permease protein
    K25105 nikX; nickel transport system permease protein
    K25106 nikW; nickel transport system ATP-binding protein [EC:7.2.2.11]
    K25107 nikV; nickel transport system ATP-binding protein [EC:7.2.2.11]
  Glutathione transporter
    K13889 gsiB; glutathione transport system substrate-binding protein
    K13890 gsiC; glutathione transport system permease protein
    K13891 gsiD; glutathione transport system permease protein
    K13892 gsiA; glutathione transport system ATP-binding protein
  Peptides/nickel transporter
    K02035 ABC.PE.S; peptide/nickel transport system substrate-binding protein
    K02033 ABC.PE.P; peptide/nickel transport system permease protein
    K02034 ABC.PE.P1; peptide/nickel transport system permease protein
    K02031 ddpD; peptide/nickel transport system ATP-binding protein
    K02032 ddpF; peptide/nickel transport system ATP-binding protein
  Microcin C transporter
    K13893 yejA; microcin C transport system substrate-binding protein
    K13894 yejB; microcin C transport system permease protein
    K13895 yejE; microcin C transport system permease protein
    K13896 yejF; microcin C transport system ATP-binding protein
Metallic cation, iron-siderophore and vitamin B12 transporters
  Ferric citrate transporter
    K23181 fecB; ferric citrate transport system substrate-binding protein
    K23182 fecD; ferric citrate transport system permease protein
    K23183 fecC; ferric citrate transport system permease protein
    K23184 fecE; ferric citrate transport system ATP-binding protein [EC:7.2.2.18]
  Ferric hydroxamate transporter
    K23227 fhuD; ferric hydroxamate transport system substrate-binding protein
